A KEGG reference pathway (all organisms)

Interactions and regulation:
  HPSE/HPSE2 changes state to SDC1.
  SDC1 indirectly activates ERK by phosphorylation.
  ERK indirectly induces expression of MMP9, PLAU and PLAUR.
  MMP9 inhibits SDC1.
  ERBB2 activates GRB2.
  ERBB2 binds CD44.
  CD44 activates VAV.
  CD44 binds Hyaluronic acid.
  VAV activates RAC1.
  GRB2 indirectly activates HRAS group (HRAS, KRAS, NRAS, RRAS, RRAS2, MRAS).
  HRAS group activates BRAF/RAF1/ARAF.
  BRAF/RAF1/ARAF activates MAP2K1/MAP2K2 by phosphorylation.
  MAP2K1/MAP2K2 activates ERK by phosphorylation.
  SRC activates CTTN by phosphorylation.
  COL1A activates ITGA2/ITGB1.
  VTN activates ITGAV/ITGB3.
  VTN binds Heparan sulfate.
  Heparan sulfate binds ITGA2/ITGB1.
  SDC1 activates ITGAV/ITGB3.
  CD44 binds CDC42 and IQGAP1.
  IQGAP1 activates ERK.
  ERK phosphorylates ELK1 and ESR1.
  ESR1 induces expression of CCND1.
  ELK1 induces expression of CCND1.
  CDC42 activates PAK1.
  PAK1 binds FLNA and TIAM1.
  TIAM1 activates RAC1.
  RAC1 acts indirectly on PAK1.
  The complex of CDC42 + IQGAP1 binds ACTB_G1.
  FN1 binds Heparan sulfate.
  FN1 activates ITGAV/ITGB5.
  Binding domain for HGF in heparin/heparan sulfate binds HGF.
  HGF activates MET.
  MET activates GAB1 and GRB2.
  BRAF/RAF1/ARAF indirectly activates ERK by phosphorylation.
  GAB1 activates PIK3CA_B_D/PIK3R1_2_3.
  PIK3CA_B_D/PIK3R1_2_3 indirectly activates AKT by phosphorylation.
  CD44 activates TIAM1, ARHGEF1 and ARHGEF12.
  ARHGEF12 activates RHOA.
  RHOA activates PLCE.
  PLCE acts indirectly on ITPR1/ITPR2/ITPR3.
  ITPR1/ITPR2/ITPR3 indirectly activates CAMK2.
  CAMK2 phosphorylates FLNA.
  ARHGEF1 binds RHOA.
  RHOA binds ROCK1/ROCK2.
  ROCK1/ROCK2 acts indirectly on ANK1/ANK2/ANK3.
  ROCK1/ROCK2 activates GAB1, SLC9A1 and PPP1C group (PPP1C, PPP1R12A, PPP1R12B, PPP1R12C) by phosphorylation.
  ANK1/ANK2/ANK3 binds TIAM1.
  FN1 activates ITGA5/ITGB1 and SDC2.
  SDC2 activates EZR, RDX and MSN.
  EZR activates ACTB_G1.
  MSN activates ACTB_G1.
  RDX activates ACTB_G1.
  SDC1 activates WNT1.
  WNT1 activates FZD2 group (FZD2, FZD3, FZD4, FZD5_8, FZD6, FZD1_7, FZD9_10).
  FZD2 group indirectly activates CTNNB1.
  CD44 binds ANK1/ANK2/ANK3.
  ANK1/ANK2/ANK3 activates ITPR1/ITPR2/ITPR3.
  CD44 binds NANOG and TWIST.
  TWIST indirectly induces expression of MIR10.
  MIR10 inhibits HOXD10.
  NANOG binds the complex of DDX5 + rnc and STAT3.
  STAT3 induces expression of MIR21.
  The complex of DDX5 + rnc activates MIR21.
  FN1 binds Binding domain for FGF2 in heparin/heparan sulfate.
  FN1 activates SDC4.
  Binding domain for FGF2 in heparin/heparan sulfate binds FGF2.
  FGF2 activates FGFR1.
  FGFR1 activates FRS2 and PLCG1/PLCG2.
  PLCG1/PLCG2 indirectly activates PRKCA/PRKCB/PRKCG.
  FRS2 indirectly activates the complex of GRB2 + PTPN11.
  The complex of GRB2 + PTPN11 activates SOS.
  SOS activates HRAS group.
  HRAS group indirectly activates ERK by phosphorylation.
  ITGA5/ITGB1 activates SRC.
  SRC activates PTK2.
  SDC4 activates PRKCA, NUDT16L1, PXN and PTK2.
  The complex of EGFR + CAV1/CAV2/CAV3 acts indirectly on CD63.
  Binding domain for FGF2 in heparin/heparan sulfate binds HBEGF.
  FGFR1 indirectly activates ERK by phosphorylation.
  HBEGF activates EGFR.
  EGFR indirectly activates ERK by phosphorylation.
  GPC1 activates HBEGF and FGF2.
  DCN binds IGF1, EGFR, the complex of TLR2 + TLR4, ERBB2/ERBB3/ERBB4 and MET.
  DCN inhibits TGFB1.
  IGF1 binds IGF1R.
  IGF1R activates PIK3CA_B_D/PIK3R1_2_3 by phosphorylation.
  PIK3CA_B_D/PIK3R1_2_3 indirectly activates PDPK1.
  AKT indirectly activates MTOR.
  MTOR activates RPS6KB by phosphorylation.
  RPS6KB activates the complex of EIF4B + RP-S6e.
  PDPK1 indirectly activates RPS6KB.
  EGFR indirectly activates CASP3 and ERK.
  ERK indirectly induces expression of CDKN1A.
  TGFB1 indirectly induces expression of MIR21.
  MIR21 inhibits PDCD4.
  ERBB2/ERBB3/ERBB4 indirectly inhibits CTNNB1, MYC and HIF1A.
  MYC induces expression of TFAP4.
  TFAP4 inhibits CDKN1A.
  CTNNB1 induces expression of VEGFA.
  HIF1A induces expression of VEGFA.
  The complex of TLR2 + TLR4 indirectly induces expression of PDCD4, TNF and IL12B.
  MET binds CBL.
  CBL indirectly inhibits MYC, CTNNB1 and HIF1A.
  CBL indirectly induces expression of TIMP3 and THBS1.
  THBS1 inhibits MMP2 and MMP9.
  MMP2 inhibits VEGFA.
  VEGFA inhibits KDR.
  MMP9 inhibits VEGFA.
  TIMP3 inhibits MMP2 and MMP9.
  Heparan sulfate binds WNT1 group (WNT1, WNT2, WNT3, WNT4, WNT5, WNT6, WNT7, WNT8, WNT9, WNT10, WNT11, WNT16).
  WNT1 group activates FZD2 group.
  GPC3 activates IGF2 and WNT1 group.
  IGF2 activates IGF1R.
  IGF1R indirectly activates ERK by phosphorylation.
  SHH/IHH binds Heparan sulfate.
  SHH/IHH activates GPC3.
  SHH/IHH dissociates from PTCH1.
  PTCH1 binds SMO.
  LUM activates TNFSF6.
  LUM inhibits MDM2 and TGFB2.
  TNFSF6 activates TNFRSF6.
  TGFB2 indirectly activates SMAD2 by phosphorylation.
  MDM2 inhibits TP53.
  HSPG2 activates ITGA2/ITGB1 and VEGFA.
  HSPG2 changes state to HSPG2.
  ITGA2/ITGB1 activates PTPN6 and PKA.
  PTPN6 inhibits KDR by dephosphorylation.
  PKA activates PTK2 by phosphorylation.
  PTK2 activates P38.
  P38 activates HSPB2 by phosphorylation.
  VEGFA activates KDR.
  Heparan sulfate binds VEGFA.

Orthologs on the map:
  wingless-type MMTV integration site family, member 2 (WNT2, K00182): human WNT2, WNT2B
  wingless-type MMTV integration site family, member 3 (WNT3, K00312): human WNT3, WNT3A
  wingless-type MMTV integration site family, member 4 (WNT4, K00408): human WNT4
  wingless-type MMTV integration site family, member 5 (WNT5, K00444): human WNT5A, WNT5B
  wingless-type MMTV integration site family, member 6 (WNT6, K00445): human WNT6
  wingless-type MMTV integration site family, member 7 (WNT7, K00572): human WNT7A, WNT7B
  wingless-type MMTV integration site family, member 8 (WNT8, K00714): human WNT8A, WNT8B
  phosphatidylinositol-4,5-bisphosphate 3-kinase catalytic subunit alpha/beta/delta (PIK3CA_B_D, K00922) [EC 2.7.1.153]: human PIK3CA, PIK3CB, PIK3CD, PIK3CG
  wingless-type MMTV integration site family, member 9 (WNT9, K01064): human WNT9A, WNT9B
  phosphatidylinositol phospholipase C, gamma-1 (PLCG1, K01116) [EC 3.1.4.11]: human PLCG1
  urokinase plasminogen activator (PLAU, K01348) [EC 3.4.21.73]: human PLAU
  wingless-type MMTV integration site family, member 10 (WNT10, K01357): human WNT10B, WNT10A
  cathepsin L (CTSL, K01365) [EC 3.4.22.15]: human CTSL
  wingless-type MMTV integration site family, member 11 (WNT11, K01384): human WNT11
  matrix metalloproteinase-2 (gelatinase A) (MMP2, K01398) [EC 3.4.24.24]: human MMP2
  matrix metalloproteinase-9 (gelatinase B) (MMP9, K01403) [EC 3.4.24.35]: human MMP9
  wingless-type MMTV integration site family, member 16 (WNT16, K01558): human WNT16
  catenin beta 1 (CTNNB1, K02105): human CTNNB1
  caspase 3 (CASP3, K02187) [EC 3.4.22.56]: human CASP3
  frizzled 2 (FZD2, K02235): human FZD2
  frizzled 3 (FZD3, K02329): human FZD3
  frizzled 4 (FZD4, fz4, K02354): human FZD4
  frizzled 5/8 (FZD5_8, fz2, K02375): human FZD5, FZD8
  frizzled 6 (FZD6, K02376): human FZD6
  frizzled 1/7 (FZD1_7, fz, K02432): human FZD1, FZD7
  phosphoinositide-3-kinase regulatory subunit alpha/beta/delta (PIK3R1_2_3, K02649): human P3R3URF-PIK3R3, PIK3R5, PIK3R1, PIK3R2, PIK3R3
  classical protein kinase C alpha type (PRKCA, K02677) [EC 2.7.11.13]: human PRKCA, PRKCB, PRKCG; budding yeast PKC1
  GTPase HRas (HRAS, K02833): human HRAS
  frizzled 9/10 (FZD9_10, CD349_50, K02842): human FZD10, FZD9
  small subunit ribosomal protein S6e (RP-S6e, RPS6, K02991): human RPS6; budding yeast RPS6B, RPS6A
  son of sevenless (SOS, K03099): human SOS1, SOS2; budding yeast CDC25
  tumor necrosis factor superfamily, member 2 (TNF, TNFA, K03156): human TNF
  wingless-type MMTV integration site family, member 1 (WNT1, K03209): human WNT1
  translation initiation factor 4B (EIF4B, K03258): human EIF4B; budding yeast TIF3
  ribonuclease III (rnc, DROSHA, K03685) [EC 3.1.26.3]: human DROSHA; budding yeast RNT1; E. coli rnc
  plasminogen activator, urokinase receptor (PLAUR, CD87, K03985): human PLAUR
  protein kinase A (PKA, K04345) [EC 2.7.11.11]: human PRKACA, PRKACB, PRKACG, PRKX; budding yeast TPK1, TPK3, TPK2
  epidermal growth factor receptor (EGFR, ERBB1, K04361) [EC 2.7.10.1]: human EGFR
  fibroblast growth factor receptor 1 (FGFR1, CD331, K04362) [EC 2.7.10.1]: human FGFR1
  growth factor receptor-bound protein 2 (GRB2, K04364): human GRB2
  B-Raf proto-oncogene serine/threonine-protein kinase (BRAF, K04365) [EC 2.7.11.1]: human BRAF
  RAF proto-oncogene serine/threonine-protein kinase (RAF1, K04366) [EC 2.7.11.1]: human RAF1
  mitogen-activated protein kinase kinase 1 (MAP2K1, MEK1, K04368) [EC 2.7.12.2]: human MAP2K1
  mitogen-activated protein kinase kinase 2 (MAP2K2, MEK2, K04369) [EC 2.7.12.2]: human MAP2K2
  mitogen-activated protein kinase 1/3 (ERK, MAPK1_3, K04371) [EC 2.7.11.24]: human MAPK1, MAPK3; budding yeast FUS3, KSS1
  ETS domain-containing protein Elk-1 (ELK1, K04375): human ELK1
  Myc proto-oncogene protein (MYC, K04377): human MYC
  tumor necrosis factor ligand superfamily member 6 (TNFSF6, FASL, K04389): human FASLG
  tumor necrosis factor receptor superfamily member 6 (TNFRSF6, FAS, K04390): human FAS
  Ras-related C3 botulinum toxin substrate 1 (RAC1, K04392): human RAC1
  cell division control protein 42 (CDC42, K04393): human CDC42; budding yeast CDC42
  p21-activated kinase 1 (PAK1, K04409) [EC 2.7.11.1]: human PAK1; budding yeast STE20
  filamin-A (FLNA, K04437): human FLNA, FLNB, FLNC
  p38 MAP kinase (P38, K04441) [EC 2.7.11.24]: human MAPK14, MAPK11, MAPK13, MAPK12; budding yeast HOG1
  tumor protein p53 (TP53, P53, K04451): human TP53
  RAC serine/threonine-protein kinase (AKT, K04456) [EC 2.7.11.1]: human AKT3, AKT1, AKT2
  mothers against decapentaplegic homolog 2 (SMAD2, K04500): human SMAD2, SMAD3
  G1/S-specific cyclin-D1 (CCND1, K04503): human CCND1
  Ras homolog gene family, member A (RHOA, K04513): human RHOA; budding yeast RHO1
  Rho-associated protein kinase 1 (ROCK1, K04514) [EC 2.7.11.39]: human ROCK1, ROCK2
  calcium/calmodulin-dependent protein kinase (CaM kinase) II (CAMK2, K04515) [EC 2.7.11.17]: human CAMK2A, CAMK2B, CAMK2D, CAMK2G
  decorin (DCN, K04660): human DCN
  ribosomal protein S6 kinase beta (RPS6KB, K04688) [EC 2.7.11.1]: human RPS6KB1, RPS6KB2
  signal transducer and activator of transcription 3 (STAT3, K04692): human STAT3
  E3 ubiquitin-protein ligase CBL (CBL, K04707) [EC 2.3.2.27]: human CBLC, CBL, CBLB
  inositol 1,4,5-triphosphate receptor type 1 (ITPR1, K04958): human ITPR1
  inositol 1,4,5-triphosphate receptor type 2 (ITPR2, K04959): human ITPR2
  inositol 1,4,5-triphosphate receptor type 3 (ITPR3, K04960): human ITPR3
  receptor tyrosine-protein kinase erbB-2 (ERBB2, HER2, K05083) [EC 2.7.10.1]: human ERBB2
  receptor tyrosine-protein kinase erbB-3 (ERBB3, HER3, K05084) [EC 2.7.10.1]: human ERBB3
  receptor tyrosine-protein kinase erbB-4 (ERBB4, HER4, K05085) [EC 2.7.10.1]: human ERBB4
  insulin-like growth factor 1 receptor (IGF1R, CD221, K05087) [EC 2.7.10.1]: human IGF1R
  kinase insert domain protein receptor (KDR, VEGFR2, K05098) [EC 2.7.10.1]: human KDR
  proto-oncogene tyrosine-protein kinase Met (MET, HGFR, K05099) [EC 2.7.10.1]: human MET
  interleukin 12B (IL12B, K05425): human IL12B
  vascular endothelial growth factor A (VEGFA, K05448): human VEGFA
  insulin-like growth factor 1 (IGF1, K05459): human IGF1
  hepatocyte growth factor (HGF, K05460): human HGF
  actin beta/gamma 1 (ACTB_G1, K05692): human ACTB, ACTG1
  tyrosine-protein phosphatase non-receptor type 6 (PTPN6, SHP1, K05697) [EC 3.1.3.48]: human PTPN6
  tyrosine-protein kinase Src (SRC, K05704) [EC 2.7.10.2]: human SRC
  fibronectin 1 (FN1, K05717): human FN1
  integrin beta 1 (ITGB1, CD29, K05719): human ITGB1
  focal adhesion kinase 1 (PTK2, FAK, K05725) [EC 2.7.10.2]: human PTK2
  guanine nucleotide exchange factor VAV (VAV, K05730): human VAV3, VAV1, VAV2
  T-lymphoma invasion and metastasis-inducing protein 1 (TIAM1, K05731): human TIAM1
  solute carrier family 9 (sodium/hydrogen exchanger), member 1 (SLC9A1, NHE1, K05742): human SLC9A1
  paxillin (PXN, K05760): human PXN
  radixin (RDX, K05762): human RDX
  moesin (MSN, K05763): human MSN
  phosphatidylinositol phospholipase C, gamma-2 (PLCG2, K05859) [EC 3.1.4.11]: human PLCG2
  phosphatidylinositol phospholipase C, epsilon (PLCE, K05860) [EC 3.1.4.11]: human PLCE1
  cortactin (CTTN, EMS1, K06106): human CTTN, HCLS1
  patched 1 (PTCH1, K06225): human PTCH1
  smoothened (SMO, K06226): human SMO
  collagen type I alpha (COL1A, K06236): human COL1A1, COL1A2, COL2A1, COL3A1, COL5A1, COL5A2, COL11A1, COL11A2, COL24A1, COL5A3, COL27A1
  vitronectin (VTN, K06251): human VTN
  basement membrane-specific heparan sulfate proteoglycan core protein (HSPG2, K06255): human HSPG2
  CD44 antigen (CD44, K06256): human CD44
  syndecan 1 (SDC1, CD138, K06257): human SDC1
  serine/threonine-protein phosphatase PP1 catalytic subunit (PPP1C, K06269) [EC 3.1.3.16]: human PPP1CA, PPP1CB, PPP1CC; budding yeast PPZ2, GLC7, PPZ1, PPQ1
  protein phosphatase 1 regulatory subunit 12A (PPP1R12A, MYPT1, K06270): human PPP1R12A
  3-phosphoinositide dependent protein kinase-1 (PDPK1, K06276) [EC 2.7.11.1]: human PDPK1; budding yeast PKH3, PKH1, PKH2
  caveolin 1 (CAV1, K06278): human CAV1
  integrin alpha 2 (ITGA2, CD49b, K06481): human ITGA2
  integrin alpha 5 (ITGA5, CD49e, K06484): human ITGA5
  integrin alpha V (ITGAV, CD51, K06487): human ITGAV
  integrin beta 3 (ITGB3, CD61, K06493): human ITGB3
  CD63 antigen (CD63, MLA1, K06497): human CD63
  integrin beta 5 (ITGB5, K06588): human ITGB5
  cyclin-dependent kinase inhibitor 1A (CDKN1A, P21, K06625): human CDKN1A
  E3 ubiquitin-protein ligase Mdm2 (MDM2, K06643) [EC 2.3.2.27]: human MDM2
  serine/threonine-protein kinase mTOR (MTOR, FRAP, K07203) [EC 2.7.11.1]: human MTOR; budding yeast TOR1, TOR2
  tyrosine-protein phosphatase non-receptor type 11 (PTPN11, SHP2, K07293) [EC 3.1.3.48]: human PTPN11
  Rho guanine nucleotide exchange factor 12 (ARHGEF12, LARG, K07532): human ARHGEF12
  GTPase KRas (KRAS, KRAS2, K07827): human KRAS; budding yeast RAS2, RAS1
  GTPase NRas (NRAS, K07828): human NRAS
  Ras-related protein R-Ras (RRAS, K07829): human RRAS
  Ras-related protein R-Ras2 (RRAS2, TC21, K07830): human RRAS2
  Ras-related protein M-Ras (MRAS, K07831): human MRAS
  heparanase (HPSE, K07964) [EC 3.2.1.166]: human HPSE
  heparanase 2 (HPSE2, K07965) [EC 3.2.1.-]: human HPSE2
  ezrin (EZR, VIL2, K08007): human EZR
  glypican 1 (GPC1, K08107): human GPC1
  glypican 3 (GPC3, K08109): human GPC3
  lumican (LUM, K08122): human LUM
  hypoxia-inducible factor 1 alpha (HIF1A, K08268): human HIF1A
  heparin-binding EGF-like growth factor (HBEGF, K08523): human HBEGF
  estrogen receptor alpha (ESR1, NR3A1, K08550): human ESR1
  A-Raf proto-oncogene serine/threonine-protein kinase (ARAF, ARAF1, K08845) [EC 2.7.11.1]: human ARAF
  twist (TWIST, K09069): human TWIST2, TWIST1
  transcription factor AP-4 (TFAP4, K09108): human TFAP4
  ankyrin-2 (ANK2, ANKB, K09255): human ANK2
  ankyrin-3 (ANK3, ANKG, K09259): human ANK3
  homrobox protein Hox-D10 (HOXD10, K09295): human HOXD10
  heat shock protein beta-2 (HSPB2, K09543): human HSPB2
  GRB2-associated-binding protein 1 (GAB1, K09593): human GAB1
  toll-like receptor 2 (TLR2, CD282, K10159): human TLR2
  toll-like receptor 4 (TLR4, CD284, K10160): human TLR4
  homeobox protein Nanog (NANOG, K10164): human NANOGP8, NANOG
  ankyrin-1 (ANK1, K10380): human ANK1
  sonic hedgehog (SHH, K11988): human SHH
  indian hedgehog (IHH, K11989): human IHH
  protein phosphatase 1 regulatory subunit 12B (PPP1R12B, MYPT2, K12329): human PPP1R12B
  Rho guanine nucleotide exchange factor 1 (ARHGEF1, K12330): human ARHGEF1
  fibroblast growth factor receptor substrate 2 (FRS2, K12461): human FRS2
  ATP-dependent RNA helicase DDX5/DBP2 (DDX5, DBP2, K12823) [EC 5.6.2.7]: human DDX5; budding yeast DBP2
  caveolin 2 (CAV2, K12958): human CAV2
  caveolin 3 (CAV3, K12959): human CAV3
  transforming growth factor beta-1 (TGFB1, K13375): human TGFB1
  transforming growth factor beta-2 (TGFB2, K13376): human TGFB2
  insulin-like growth factor 2 (IGF2, K13769): human IGF2
  syndecan 2 (SDC2, CD362, K16336): human SDC2
  syndecan 4 (SDC4, K16338): human SDC4
  Ras GTPase-activating-like protein IQGAP1 (IQGAP1, K16848): human IQGAP1
  thrombospondin 1 (THBS1, K16857): human THBS1
  microRNA 21 (MIR21, K16863): human MIR21
  microRNA 10 (MIR10, K16864): human MIR10A, MIR10B
  programmed cell death protein 4 (PDCD4, K16865): human PDCD4
  metalloproteinase inhibitor 3 (TIMP3, K16866): human TIMP3
  NUDT16-like protein 1 (NUDT16L1, SDOS, K16867): human NUDT16L1
  Rho-associated protein kinase 2 (ROCK2, K17388) [EC 2.7.11.39]: human ROCK2
  protein phosphatase 1 regulatory subunit 12C (PPP1R12C, MBS85, K17457): human PPP1R12C
  fibroblast growth factor 2 (FGF2, K18497): human FGF2
  classical protein kinase C beta type (PRKCB, K19662) [EC 2.7.11.13]: human PRKCB
  classical protein kinase C gamma type (PRKCG, K19663) [EC 2.7.11.13]: human PRKCG

Compounds:
  Dermatan sulfate (C00426)
  Keratan sulfate (C00573)
  Chondroitin sulfate (C00607)
  Heparan sulfate (C00925)
  Hyaluronic acid (G10505)
  Binding domain for FGF2 in heparin/heparan sulfate (G13063)
  Binding domain for HGF in heparin/heparan sulfate (G13064)

The pathway described above: Proteoglycans in cancer
KEGG reference pathway map05205
Class: Human Diseases > Cancer: overview

Many proteoglycans (PGs) in the tumor microenvironment have been shown to be key macromolecules that contribute to biology of various types of cancer including proliferation, adhesion, angiogenesis and metastasis, affecting tumor progress. The four main types of proteoglycans include hyaluronan (HA), which does not occur as a PG but in free form, heparan sulfate proteoglycans (HSPGs), chondroitin sulfate proteoglycans (CSPGs), dematan sulfate proteoglycans (DSPG) and keratan sulfate proteoglycans (KSPGs). Among these proteoglycans such as HA, acting with CD44, promotes tumor cell growth and migration, whereas other proteoglycans such as syndecans (-1~-4), glypican (-1, -3) and perlecan may interact with growth factors, cytokines, morphogens and enzymes through HS chains, also leading to tumor growth and invasion. In contrast, some of the small leucine-rich proteolgycans, such as decorin and lumican, can function as tumor repressors, and modulate the signaling pathways by the interaction of their core proteins and multiple receptors.

Related pathways:
  MAPK signaling pathway (map04010)
  Calcium signaling pathway (map04020)
  HIF-1 signaling pathway (map04066)
  mTOR signaling pathway (map04150)
  PI3K-Akt signaling pathway (map04151)
  Apoptosis (map04210)
  Wnt signaling pathway (map04310)
  Hedgehog signaling pathway (map04340)
  TGF-beta signaling pathway (map04350)
  VEGF signaling pathway (map04370)
  Focal adhesion (map04510)
  Adherens junction (map04520)
  Regulation of actin cytoskeleton (map04810)

References:
  Bourguignon LY. Hyaluronan-mediated CD44 activation of RhoGTPase signaling and cytoskeleton function promotes tumor progression. Semin Cancer Biol 18:251-9 (2008) doi:10.1016/j.semcancer.2008.03.007
  Briggs MW and Sacks DB. IQGAP1 as signal integrator: Ca2+, calmodulin, Cdc42 and the cytoskeleton. FEBS Lett 542:7-11 (2003) doi:10.1016/S0014-5793(03)00333-8
  Bourguignon LY et al. Hyaluronan-mediated CD44 interaction with RhoGEF and Rho kinase promotes Grb2-associated binder-1 phosphorylation and phosphatidylinositol 3-kinase signaling leading to cytokine (macrophage-colony stimulating factor) production and breast tumor progression. J Biol Chem 278:29420-34 (2003) doi:10.1074/jbc.M301885200
  Bourguignon LY et al. Hyaluronan-CD44 interaction with IQGAP1 promotes Cdc42 and ERK signaling, leading to actin binding, Elk-1/estrogen receptor transcriptional activation, and ovarian cancer progression. J Biol Chem 280:11961-72 (2005) doi:10.1074/jbc.M411985200
  Turley EA et al. Signaling properties of hyaluronan receptors. J Biol Chem 277:4589-92 (2002) doi:10.1074/jbc.R100038200
  Bourguignon LY et al. Interaction between the adhesion receptor, CD44, and the oncogene product, p185HER2, promotes human ovarian tumor cell activation. J Biol Chem 272:27913-8 (1997) PMID:9346940
  Neill T et al. Decorin: a guardian from the matrix. Am J Pathol 181:380-7 (2012) doi:10.1016/j.ajpath.2012.04.029
  Neill T et al. Decorin antagonizes the angiogenic network: concurrent inhibition of Met, hypoxia inducible factor 1alpha, vascular endothelial growth factor A, and induction of thrombospondin-1 and TIMP3. J Biol Chem 287:5492-506 (2012) doi:10.1074/jbc.M111.283499
  Goldoni S et al. Decorin is a novel antagonistic ligand of the Met receptor. J Cell Biol 185:743-54 (2009) doi:10.1083/jcb.200901129
  Zhu JX et al. Decorin evokes protracted internalization and degradation of the epidermal growth factor receptor via caveolar endocytosis. J Biol Chem 280:32468-79 (2005) doi:10.1074/jbc.M503833200
  Buraschi S et al. Decorin antagonizes Met receptor activity and down-regulates {beta}-catenin and Myc levels. J Biol Chem 285:42075-85 (2010) doi:10.1074/jbc.M110.172841
  Goldoni S and Iozzo RV. Tumor microenvironment: Modulation by decorin and related molecules harboring leucine-rich tandem motifs. Int J Cancer 123:2473-9 (2008) doi:10.1002/ijc.23930
  Sofeu Feugaing DD et al. More than matrix: the multifaceted role of decorin in cancer. Eur J Cell Biol 92:1-11 (2013) doi:10.1016/j.ejcb.2012.08.004
  Merline R et al. Signaling by the matrix proteoglycan decorin controls inflammation and cancer through PDCD4 and MicroRNA-21. Sci Signal 4:ra75 (2011) doi:10.1126/scisignal.2001868
  Teng YH et al. Molecular functions of syndecan-1 in disease. Matrix Biol 31:3-16 (2012) doi:10.1016/j.matbio.2011.10.001
  Derksen PW et al. Cell surface proteoglycan syndecan-1 mediates hepatocyte growth factor binding and promotes Met signaling in multiple myeloma. Blood 99:1405-10 (2002) doi:10.1182/blood.V99.4.1405
  Fux L et al. Heparanase: busy at the cell surface. Trends Biochem Sci 34:511-9 (2009) doi:10.1016/j.tibs.2009.06.005
  Purushothaman A et al. Heparanase stimulation of protease expression implicates it as a master regulator of the aggressive tumor phenotype in myeloma. J Biol Chem 283:32628-36 (2008) doi:10.1074/jbc.M806266200
  Beauvais DM et al. Syndecan-1 regulates alphavbeta3 and alphavbeta5 integrin activation during angiogenesis and is blocked by synstatin, a novel peptide inhibitor. J Exp Med 206:691-705 (2009) doi:10.1084/jem.20081278
  Mahtouk K et al. The HGF/MET pathway as target for the treatment of multiple myeloma and B-cell lymphomas. Biochim Biophys Acta 1806:208-19 (2010) doi:10.1016/j.bbcan.2010.07.006
  Munesue S et al. The role of syndecan-2 in regulation of actin-cytoskeletal organization of Lewis lung carcinoma-derived metastatic clones. Biochem J 363:201-9 (2002) doi:10.1042/bj3630201
  Nugent MA and Iozzo RV. Fibroblast growth factor-2. Int J Biochem Cell Biol 32:115-20 (2000) doi:10.1016/S1357-2725(99)00123-5
  Baciu PC et al. Syndesmos, a protein that interacts with the cytoplasmic domain of syndecan-4, mediates cell spreading and actin cytoskeletal organization. J Cell Sci 113 Pt 2:315-24 (2000)
  Thodeti CK et al. ADAM12/syndecan-4 signaling promotes beta 1 integrin-dependent cell spreading through protein kinase Calpha and RhoA. J Biol Chem 278:9576-84 (2003) doi:10.1074/jbc.M208937200
  Beauvais DM and Rapraeger AC. Syndecans in tumor cell adhesion and signaling. Reprod Biol Endocrinol 2:3 (2004) doi:10.1186/1477-7827-2-3
  Morgan MR et al. Synergistic control of cell adhesion by integrins and syndecans. Nat Rev Mol Cell Biol 8:957-69 (2007) doi:10.1038/nrm2289
  Filmus J et al. Glypicans. Genome Biol 9:224 (2008) doi:10.1186/gb-2008-9-5-224
  Filmus J and Capurro M. Glypican-3: a marker and a therapeutic target in hepatocellular carcinoma. FEBS J 280:2471-6 (2013) doi:10.1111/febs.12126
  Gao W and Ho M. The role of glypican-3 in regulating Wnt in hepatocellular carcinomas. Cancer Rep 1:14-19 (2011)
  Filmus J and Capurro M. The role of glypicans in Hedgehog signaling. Matrix Biol 35:248-52 (2014) doi:10.1016/j.matbio.2013.12.007
  Cheng W et al. Glypican-3-mediated oncogenesis involves the Insulin-like growth factor-signaling pathway. Carcinogenesis 29:1319-26 (2008) doi:10.1093/carcin/bgn091
  Iozzo RV and Sanderson RD. Proteoglycans in cancer biology, tumour microenvironment and angiogenesis. J Cell Mol Med 15:1013-31 (2011) doi:10.1111/j.1582-4934.2010.01236.x
  Nikitovic D et al. Lumican, a small leucine-rich proteoglycan. IUBMB Life 60:818-23 (2008) doi:10.1002/iub.131
  PubMed ids linked to this entry: 10633082, 10687947, 11717317, 11830493, 11931647, 12509413, 12729888, 12748184, 14711376, 15655247, 15994311, 17971838, 18413366, 18450475, 18505598, 18798267, 18812315, 18949819, 19255147, 19433454, 19733083, 20655987, 20974860, 21155971, 22033227, 22087031, 22194599, 22563565, 22735579, 23058688, 23305321, 24412155, 9346940
